A compound

## Properties
- Formula: C6H9NO3SR2

This compound is (3S)-3-Hydroxyacyl-N-acylthioethanolamine.
KEGG compound C04515

## Cross-references
- PubChem: 7128
- ChEBI: 209
